Kinetic measurements of one enzymatic reaction
Homo sapiens: phosphatidylinositol-3-phosphatase (EC 3.1.3.64), MTM1 (Q13496). Source: Myotubularin regulates the function of the late endosome through the gram domain-phosphatidylinositol 3,5-bisphosphate interaction (PMID 14722070).
  forward direction; recombinant; pH 6, 37 °C; Km(1-Phosphatidyl-1D-myo-inositol 3-phosphate) 3.9e-05 M

Reaction: H2O + 1-Phosphatidyl-1D-myo-inositol 3-phosphate <-> Phosphate + 1-Phosphatidyl-D-myo-inositol (SABIO-RK)
Pathways: Inositol phosphate metabolism; Metabolic pathways; Phosphatidylinositol signaling system
KEGG Reaction: R03363
MetaNetX Reaction: MNXR173038